ARHGAP35 (Rho GTPase activating protein 35)
Homo sapiens, HTRIdb

Content: experimentally verified transcription factor binding to human genes, grouped by technique and paper

Electrophoretic Mobility Shift Assay, PMID 2026589 (1):
NR3C1
